Regulated entity: TSPAN33
Type: protein
Organism: Homo sapiens
Identifier: Q86UF1
Protein name: Tetraspanin-33

Curated causal relations that act on it:
1. PDZD11 (PDZ domain-containing protein 11) up-regulates the activity of TSPAN33 by binding.
  Evidence (PMID 30463011; Rattus norvegicus, HAP-1 cell): Using cell biological and biochemical methods, we now show that ADAM10 is docked to junctions by its transmembrane partner Tspan33, whose cytoplasmic C terminus binds to the WW domain of PLEKHA7 in the presence of PDZD11. The PLEKHA7-PDZD11 Complex Clusters ADAM10 at Junctions through Tspan33
2. PLEKHA7 (Pleckstrin homology domain-containing family A member 7) up-regulates the activity of TSPAN33 by binding.
  Evidence (PMID 30463011; Rattus norvegicus, HAP-1 cell): Using cell biological and biochemical methods, we now show that ADAM10 is docked to junctions by its transmembrane partner Tspan33, whose cytoplasmic C terminus binds to the WW domain of PLEKHA7 in the presence of PDZD11.